Reaction: 4 Fe(2+) (MNXM1370983) [side 1] + 4 H(+) (MNXM1) [side 1] + O2 (MNXM735438) [side 1] = 4 Fe(3+) (MNXM1370984) [side 2] + 2 H2O (WATER) [side 1]
Mass and charge balanced. Transport between compartments.
Compounds:
- Fe(2+) (MNXM1370983; chebi:29033), Fe, charge 2, SMILES [Fe+2]
- H(+) (MNXM1; mnx:PROTON), H, charge 1, SMILES [H+]
- O2 (MNXM735438; chebi:15379), O2, charge 0, SMILES O=O
- Fe(3+) (MNXM1370984; chebi:29034), Fe, charge 3, SMILES [Fe+3]
- H2O (WATER; mnx:WATER), H2O, charge 0, SMILES [H]O[H]

The same reaction in each source database:
- BiGG: 4 Iron (Fe3+) [cytosol] + 2 H2O H2O [extracellular] = 4 Fe2+ mitochondria [extracellular] + 4 H+ [extracellular] + O2 O2 [extracellular]
- ModelSEED: O2 [inside] + 4 H+ [inside] + 4 Fe+2 [inside] = 2 H2O [inside] + 4 Fe+3 [outside]

Names: Ferric iron updtake (oxidizing), plasma membrane; ferric iron updtake (oxidizing), plasma membrane; R_FEROt; ferric iron updtake (oxidizing); ferroxidase
EC numbers: 1.16.3.1 (ferroxidase)
Source identifiers: BiGG FEROt, ModelSEED rxn34424
MetaNetX MNXR99580
